3,5,6-trichloro-2-pyridinol
Gallus gallus, Comparative Toxicogenomics Database, MeSH C012587

Effects on cell and tissue processes:
- 3,5,6-trichloro-2-pyridinol affects angiogenesis, in Chorioallantoic Membrane (PMID 31622248)
